EC 3.1.3.1: alkaline phosphatase (BRENDA) (part 12 of 13)

Liu, W.; Zhang, R.; Tian, N.; Xu, X.; Cao, Y.; Xian, M.; Liu, H. Utilization of alkaline phosphatase PhoA in the bioproduction of geraniol by metabolically engineered Escherichia coli (2015), Bioengineered, 6, 288-293 .
Organisms: Escherichia coli
Substrates and products: geranyl diphosphate + H2O -> geraniol + ?
Cloning: expressed in Escherichia coli BL21(DE3) cells
Names used: PHOA

Sajid-Ur-Rehman, X.; Saeed, A.; Saddique, G.; Ali Channar, P.; Ali Larik, F.; Abbas, Q.; Hassan, M.; Raza, H.; Fattah, T.A.; Seo, S.Y. Synthesis of sulfadiazinyl acyl/aryl thiourea derivatives as calf intestinal alkaline phosphatase inhibitors, pharmacokinetic properties, lead optimization, Lineweaver-Burk plot evaluation and binding analysis (2018), Bioorg. Med. Chem., 26, 3707-3715 .
Organisms: Bos taurus
Substrates and products: 4-nitrophenyl phosphate + H2O -> 4-nitrophenol + phosphate
Inhibitors (-): 2,4-dichloro-N-((4-(N-(pyrimidin-2-yl)sulfamoyl)phenyl)carbamothioyl)benzamide; 2-chloro-N-((4-(N-(pyrimidin-2-yl)sulfamoyl)phenyl)carbamothioyl)benzamide; 3,5-dinitro-N-((4-(N-(pyrimidin-2-yl)sulfamoyl)phenyl)carbamothioyl)benzamide; 4-chloro-N-((4-(N-(pyrimidin-2-yl)sulfamoyl)phenyl)carbamothioyl)benzamide; 4-fluoro-N-((4-(N-(pyrimidin-2-yl)sulfamoyl)phenyl)carbamothioyl)benzamide; 4-methoxy-N-((4-(N-(pyrimidin-2-yl)sulfamoyl)phenyl)carbamothioyl)benzamide; ascorbic acid; KH2PO4; N-((4-(N-(pyrimidin-2-yl)sulfamoyl)phenyl)carbamothioyl)acetamide; N-((4-(N-(pyrimidin-2-yl)sulfamoyl)phenyl)carbamothioyl)butyramide; N-((4-(N-(pyrimidin-2-yl)sulfamoyl)phenyl)carbamothioyl)heptanamide; N-((4-(N-(pyrimidin-2-yl)sulfamoyl)phenyl)carbamothioyl)octanamide
IC50: 0.000251 mM for 4-chloro-N-((4-(N-(pyrimidin-2-yl)sulfamoyl)phenyl)carbamothioyl)benzamide (at pH 9.5 and 37°C); 0.000344 mM for 2,4-dichloro-N-((4-(N-(pyrimidin-2-yl)sulfamoyl)phenyl)carbamothioyl)benzamide (at pH 9.5 and 37°C); 0.000492 mM for N-((4-(N-(pyrimidin-2-yl)sulfamoyl)phenyl)carbamothioyl)heptanamide (at pH 9.5 and 37°C); 0.000896 mM for 3,5-dinitro-N-((4-(N-(pyrimidin-2-yl)sulfamoyl)phenyl)carbamothioyl)benzamide (at pH 9.5 and 37°C); 0.001547 mM for 4-fluoro-N-((4-(N-(pyrimidin-2-yl)sulfamoyl)phenyl)carbamothioyl)benzamide (at pH 9.5 and 37°C); 0.001636 mM for N-((4-(N-(pyrimidin-2-yl)sulfamoyl)phenyl)carbamothioyl)butyramide (at pH 9.5 and 37°C); 0.001704 mM for N-((4-(N-(pyrimidin-2-yl)sulfamoyl)phenyl)carbamothioyl)octanamide (at pH 9.5 and 37°C); 0.003291 mM for 4-methoxy-N-((4-(N-(pyrimidin-2-yl)sulfamoyl)phenyl)carbamothioyl)benzamide (at pH 9.5 and 37°C); 0.003458 mM for 2-chloro-N-((4-(N-(pyrimidin-2-yl)sulfamoyl)phenyl)carbamothioyl)benzamide (at pH 9.5 and 37°C); 0.004137 mM for KH2PO4 (at pH 9.5 and 37°C); 0.004256 mM for N-((4-(N-(pyrimidin-2-yl)sulfamoyl)phenyl)carbamothioyl)acetamide (at pH 9.5 and 37°C)
KM: 0.833 mM for 4-nitrophenyl phosphate (at pH 9.5 and 37°C)
Subunits: x * 52300, calculated from amino acid sequence
pI: 5.8 (calculated from amino acid sequence)
Names used: IAP; intestinal alkaline phosphatase

Pinkerton, A.B.; Sergienko, E.; Bravo, Y.; Dahl, R.; Ma, C.T.; Sun, Q.; Jackson, M.R.; Cosford, N.D.P.; Millan, J.L. Discovery of 5-((5-chloro-2-methoxyphenyl)sulfonamido)nicotinamide (SBI-425), a potent and orally bioavailable tissue-nonspecific alkaline phosphatase (TNAP) inhibitor (2018), Bioorg. Med. Chem. Lett., 28, 31-34 .
Organisms: Mus musculus
Protein: Alpl (P09242)
Inhibitors (-): 2,5-dimethoxy-N-(pyridin-3-yl)benzene-1-sulfonamide; 2-cyano-6-methoxy-N-(pyridin-3-yl)benzene-1-sulfonamide; 2-methoxy-5-methyl-N-(pyridin-3-yl)benzene-1-sulfonamide; 3-methoxy-2-[(pyridin-3-yl)sulfamoyl]benzamide; 3-methoxy-N-(pyridin-3-yl)[1,1'-biphenyl]-2-sulfonamide; 5-((5-chloro-2-methoxyphenyl)sulfonamido)nicotinamide (SBI-425, potent inhibitor); 5-chloro-2-methoxy-N-(pyridin-3-yl)benzene-1-sulfonamide; 5-chloro-2-methoxy-N-[5-(2-methylphenyl)pyridin-3-yl]benzene-1-sulfonamide; 5-chloro-2-methoxy-N-[5-(3-methylphenyl)pyridin-3-yl]benzene-1-sulfonamide; 5-chloro-2-methoxy-N-[5-(4-methoxyphenyl)pyridin-3-yl]benzene-1-sulfonamide; 5-chloro-2-methoxy-N-[5-(4-methylphenyl)pyridin-3-yl]benzene-1-sulfonamide; 5-chloro-2-methoxy-N-[5-(4-methylpiperazine-1-carbonyl)pyridin-3-yl]benzene-1-sulfonamide; 5-chloro-N-[5-(4-chlorophenyl)pyridin-3-yl]-2-methoxybenzene-1-sulfonamide; 5-methyl-3-[3-[3-(trifluoromethyl)phenyl]prop-2-yn-1-yl]oxolan-2-one; 5-[(5-bromo-2-methoxybenzene-1-sulfonyl)amino]pyridine-3-carboxamide; 5-[(5-chloro-2-methoxybenzene-1-sulfonyl)amino]-N-ethylpyridine-3-carboxamide; 5-[(5-chloro-2-methoxybenzene-1-sulfonyl)amino]-N-methylpyridine-3-carboxamide; 5-[(5-chloro-2-methoxybenzene-1-sulfonyl)amino]-N-phenylpyridine-3-carboxamide; 5-[(5-chloro-2-methoxybenzene-1-sulfonyl)amino]pyridine-3-carboxamide (SBI-425, potent inhibitor); 5-[(5-chloro-2-methoxybenzene-1-sulfonyl)amino]pyridine-3-carboxylic acid; 5-[(5-fluoro-2-methoxybenzene-1-sulfonyl)amino]pyridine-3-carboxamide; 5-[[2-methoxy-5-(trifluoromethoxy)benzene-1-sulfonyl]amino]pyridine-3-carboxamide; 5-[[5-chloro-2-(trifluoromethoxy)benzene-1-sulfonyl]amino]pyridine-3-carboxamide; 6-(1-benzofuran-2-yl)-2,3,5,6-tetrahydroimidazo[2,1-b][1,3]thiazole; 6-(5-nitro-1-benzothiophen-2-yl)-2,3,5,6-tetrahydroimidazo[2,1-b][1,3]thiazole; 6-(thiophen-3-yl)-2,3,5,6-tetrahydroimidazo[2,1-b][1,3]thiazole; levamisole; methyl 3-methoxy-2-[(pyridin-3-yl)sulfamoyl]benzoate; methyl 5-[(5-chloro-2-methoxybenzene-1-sulfonyl)amino]pyridine-3-carboxylate; MLS-0038949; N-(2-hydroxyethyl)-3-(2,3,4-trichlorophenyl)-1H-pyrazole-5-carboxamide; N-([3,3'-bipyridin]-5-yl)-2,5-dimethoxybenzene-1-sulfonamide; N-([3,3'-bipyridin]-5-yl)-5-chloro-2-methoxybenzene-1-sulfonamide; N-([3,4'-bipyridin]-5-yl)-2,5-dimethoxybenzene-1-sulfonamide; N-([3,4'-bipyridin]-5-yl)-5-chloro-2-methoxybenzene-1-sulfonamide; theophylline
IC50: 0.000014 mM for 5-[(5-bromo-2-methoxybenzene-1-sulfonyl)amino]pyridine-3-carboxamide (pH and temperature not specified in the publication); 0.000016 mM for 5-[(5-chloro-2-methoxybenzene-1-sulfonyl)amino]pyridine-3-carboxamide (pH and temperature not specified in the publication); 0.000019 mM for 5-[(5-fluoro-2-methoxybenzene-1-sulfonyl)amino]pyridine-3-carboxamide (pH and temperature not specified in the publication); 0.000023 mM for 5-chloro-2-methoxy-N-[5-(4-methoxyphenyl)pyridin-3-yl]benzene-1-sulfonamide (pH and temperature not specified in the publication); 0.000026 mM for N-(2-hydroxyethyl)-3-(2,3,4-trichlorophenyl)-1H-pyrazole-5-carboxamide (pH and temperature not specified in the publication); 0.000038 mM for 6-(thiophen-3-yl)-2,3,5,6-tetrahydroimidazo[2,1-b][1,3]thiazole (pH and temperature not specified in the publication); 0.000043 mM for 6-(5-nitro-1-benzothiophen-2-yl)-2,3,5,6-tetrahydroimidazo[2,1-b][1,3]thiazole (pH and temperature not specified in the publication); 0.000065 mM for methyl 5-[(5-chloro-2-methoxybenzene-1-sulfonyl)amino]pyridine-3-carboxylate (pH and temperature not specified in the publication); 0.000073 mM for N-([3,3'-bipyridin]-5-yl)-5-chloro-2-methoxybenzene-1-sulfonamide (pH and temperature not specified in the publication); 0.000073 mM for N-([3,4'-bipyridin]-5-yl)-2,5-dimethoxybenzene-1-sulfonamide (pH and temperature not specified in the publication); 0.000073 mM for N-([3,4'-bipyridin]-5-yl)-5-chloro-2-methoxybenzene-1-sulfonamide (pH and temperature not specified in the publication); 0.000084 mM for 6-(1-benzofuran-2-yl)-2,3,5,6-tetrahydroimidazo[2,1-b][1,3]thiazole (pH and temperature not specified in the publication); 0.000109 mM for 5-[(5-chloro-2-methoxybenzene-1-sulfonyl)amino]-N-methylpyridine-3-carboxamide (pH and temperature not specified in the publication); 0.00012 mM for N-([3,3'-bipyridin]-5-yl)-2,5-dimethoxybenzene-1-sulfonamide (pH and temperature not specified in the publication); 0.000131 mM for 5-[[2-methoxy-5-(trifluoromethoxy)benzene-1-sulfonyl]amino]pyridine-3-carboxamide (pH and temperature not specified in the publication); 0.000134 mM for 5-[(5-chloro-2-methoxybenzene-1-sulfonyl)amino]pyridine-3-carboxylic acid (pH and temperature not specified in the publication); 0.000147 mM for 5-chloro-2-methoxy-N-[5-(4-methylphenyl)pyridin-3-yl]benzene-1-sulfonamide (pH and temperature not specified in the publication); 0.00016 mM for 5-chloro-2-methoxy-N-[5-(3-methylphenyl)pyridin-3-yl]benzene-1-sulfonamide (pH and temperature not specified in the publication); 0.000178 mM for 5-chloro-2-methoxy-N-[5-(2-methylphenyl)pyridin-3-yl]benzene-1-sulfonamide (pH and temperature not specified in the publication); 0.000183 mM for 5-methyl-3-[3-[3-(trifluoromethyl)phenyl]prop-2-yn-1-yl]oxolan-2-one (pH and temperature not specified in the publication); 0.000193 mM for 5-[(5-chloro-2-methoxybenzene-1-sulfonyl)amino]-N-ethylpyridine-3-carboxamide (pH and temperature not specified in the publication); 0.000198 mM for 5-chloro-N-[5-(4-chlorophenyl)pyridin-3-yl]-2-methoxybenzene-1-sulfonamide (pH and temperature not specified in the publication); 0.00031 mM for 5-[(5-chloro-2-methoxybenzene-1-sulfonyl)amino]-N-phenylpyridine-3-carboxamide (pH and temperature not specified in the publication); 0.000322 mM for 2-cyano-6-methoxy-N-(pyridin-3-yl)benzene-1-sulfonamide (pH and temperature not specified in the publication); 0.000432 mM for 5-[[5-chloro-2-(trifluoromethoxy)benzene-1-sulfonyl]amino]pyridine-3-carboxamide (pH and temperature not specified in the publication); 0.000671 mM for 5-chloro-2-methoxy-N-[5-(4-methylpiperazine-1-carbonyl)pyridin-3-yl]benzene-1-sulfonamide (pH and temperature not specified in the publication); 0.000876 mM for 3-methoxy-N-(pyridin-3-yl)[1,1'-biphenyl]-2-sulfonamide (pH and temperature not specified in the publication); 0.000896 mM for 2-methoxy-5-methyl-N-(pyridin-3-yl)benzene-1-sulfonamide (pH and temperature not specified in the publication); 0.00149 mM for 3-methoxy-2-[(pyridin-3-yl)sulfamoyl]benzamide (pH and temperature not specified in the publication)
IC50: 0.00151 mM for methyl 3-methoxy-2-[(pyridin-3-yl)sulfamoyl]benzoate (pH and temperature not specified in the publication); 0.00417 mM for 5-chloro-2-methoxy-N-(pyridin-3-yl)benzene-1-sulfonamide (pH and temperature not specified in the publication); 0.0103 mM for 2,5-dimethoxy-N-(pyridin-3-yl)benzene-1-sulfonamide (pH and temperature not specified in the publication)
Function: physiological function (the enzyme is crucial for bone matrix mineralization)
Source tissue: blood plasma
Names used: tissue-nonspecific alkaline phosphatase; TNAP

Aiba, H.; Nishiya, Y.; Ojima, Y.; Azuma, M. Over-expression, characterization, and modification of highly active alkaline phosphatase from a Shewanella genus bacterium (2017), Biosci. Biotechnol. Biochem., 81, 1994-2001 .
Organisms: Shewanella sp. T3-3
Protein: A0A218PHN9
Substrates and products: 4-methoxy-4-(3-phosphatephenyl)spiro [1,2-dioxetane-3,2'-adamantane] disodium salt + H2O -> ?; 4-nitrophenyl phosphate + H2O -> 4-nitrophenol + phosphate; [(4-chlorophenyl)thio](10-methyl-9(10H)-acridinylidene)-methanol 1-(dihydrogenphosphate) disodium salt + H2O -> ?
Metals and ions: Mg2+ (required); Zn2+ (required)
Activators (+): Maleimide
KM: 0.16 mM for 4-nitrophenyl phosphate (at pH 9.8 and 37°C)
kcat: 7000 s-1 for 4-nitrophenyl phosphate (at pH 9.8 and 37°C)
Variants: K161S/K184S (the mutant shows much higher residual specific activity after maleimide activation than the wild type enzyme)
Subunits: homodimer (2 * 49500, SDS-PAGE); homodimer (2 * 45200, calculated from amino acid sequence)
Molecular weight: 100000 Da (gel filtration)
pH stability: 6-11 (the enzyme remains stable after 24 h incubation between pH 6.0 and 11.0)
Thermal stability: 20-65 °C (the enzyme remains stable after 24 h incubation between 20 and 65°C)
Cloning: expressed in Escherichia coli C600 cells
Names used: APase

Nguyen, H.; Wu, S.; Su, C.; Hwang, T. Biochemical, biophysical, and thermal properties of alkaline phosphatase from thermophile Thermus sp. NTU-237 (2017), Biotechnol. Agron. Soc. Environ., 21, 117-126 .
Organisms: Thermus sp.
Protein: NTU-237 A0A1B2YKT4
Substrates and products: 4-nitrophenyl phosphate + H2O -> NTU-237 4-nitrophenol + phosphate; 5-bromo-4-chloro-3-indolyl phosphate + H2O -> NTU-237 5-bromo-4-chloro-indole + phosphate
Activators (+): NaCl the highest enzyme activity is observed when 100 mM NaCl is added to the assay reaction Thermus sp. NTU-237 Tris-HCl Thermus sp. NTU-237
Inhibitors (-): glycerol complete inhibition at 30% (v/v) Thermus sp. NTU-237 SDS complete inhibition at 5% (w/v) Thermus sp. NTU-237
Subunits: homodimer 2 * 54000, SDS-PAGE NTU-237
Molecular weight: 109000 gel filtration NTU-237
Temperature optimum: 80 NTU-237
Storage: 25°C, 0.1 M Tris-HCl buffer (pH 10.5), 30 days, 68% loss of activity Thermus sp. NTU-237 37°C, 0.1 M Tris-HCl buffer (pH 10.5), 30 days, 70% loss of activity Thermus sp. NTU-237 4°C, 0.1 M Tris-HCl buffer (pH 10.5), 30 days, 58% loss of activity Thermus sp. NTU-237 4°C, 25°C or 37°C, 0.1 M Tris-HCl buffer (pH 10.5), 15 days, 50% loss of activity Thermus sp. NTU-237
Cloning: expressed in Escherichia coli NTU-237
Purification: Ni-NTA column chromatography, and Sepharose 6 gel filtration NTU-237
Names used: APase NTU-237
KM (mM): 0.081 4-nitrophenyl phosphate at pH 10.5 and 70°C NTU-237
Temperature Range [°C]: 70 100 at 70, 90 and 100°C, the enzyme retains more than 50% of its maximum activity at 80°C NTU-237
kcat (1/s): 6.08 4-nitrophenyl phosphate at pH 10.5 and 70°C NTU-237

Jazaeri, M.; Malekzadeh, H.; Abdolsamadi, H.; Rezaei-Soufi, L.; Samami, M. Relationship between salivary alkaline phosphatase enzyme activity and the concentrations of salivary calcium and phosphate ions (2015), Cell J., 17, 159-162 .
Organisms: Homo sapiens
Substrates and products: 4-nitrophenyl phosphate + H2O -> 4-nitrophenol + phosphate
Function: physiological function (there is no significant relation between enzyme activity and calcium and phosphate concentrations in saliva)
Source tissue: saliva
Names used: ALP; salivary alkaline phosphatase

Tomlinson, M.; Dennis, C.; Yang, X.; Kirkham, J. Tissue non-specific alkaline phosphatase production by human dental pulp stromal cells is enhanced by high density cell culture (2015), Cell Tissue Res., 361, 529-540 .
Organisms: Homo sapiens
Protein: ALPL (P05186)
Substrates and products: 4-nitrophenyl phosphate + H2O -> 4-nitrophenol + phosphate; alpha-naphthyl phosphate + H2O -> alpha-naphthol + phosphate
Expression: up-regulated (enzyme expression by human dental pulp stromal cells is increased at high cell density)
Source tissue: dental pulp (dental pulp stromal cell)
Names used: MSCA-1; tissue non-specific alkaline phosphatase; TNAP

Channar, P.A.; Shah, S.J.; Hassan, S.; Nisa, Z.U.; Lecka, J.; Sevigny, J.; Bajorath, J.; Saeed, A.; Iqbal, J. Isonicotinohydrazones as inhibitors of alkaline phosphatase and ecto-5-nucleotidase (2017), Chem. Biol. Drug Des., 89, 365-370 .
Organisms: Bos taurus
Protein: ALPL (P09487), ALPI (P19111)
Inhibitors (-): (E)-N'-(1-(3-(4-fluorophenyl)-5-phenyl-4,5-dihydro-1H-pyrazol-1-yl)ethylidene)isonicotinohydrazide; (E)-N'-(4'-chlorobenzylidene)isonicotinohydrazide (most potent inhibitor for intestinal alkaline phosphatase); (E)-N'-(4-hydroxy-3-methoxybenzylidene)isonicotinohydrazide (most potent inhibitor for tissue-non-specific alkaline phosphatase); L-phenylalanine; levamisole; N'-[(Z)-(2-hydroxyphenyl)methylidene]pyridine-4-carbohydrazide; N'-[(Z)-(3-nitrophenyl)methylidene]pyridine-4-carbohydrazide; N'-[(Z)-(4-bromophenyl)methylidene]pyridine-4-carbohydrazide; N'-[(Z)-(4-fluorophenyl)methylidene]pyridine-4-carbohydrazide; N'-[(Z)-(4-methoxyphenyl)methylidene]pyridine-4-carbohydrazide; N'-[(Z)-(pyridin-3-yl)methylidene]pyridine-4-carbohydrazide; N'-[(Z)-(pyridin-4-yl)methylidene]pyridine-4-carbohydrazide
IC50: 0.00035 mM for (E)-N'-(4-hydroxy-3-methoxybenzylidene)isonicotinohydrazide (tissue-non-specific alkaline phosphatase, pH and temperature not specified in the publication); 0.00056 mM for N'-[(Z)-(4-methoxyphenyl)methylidene]pyridine-4-carbohydrazide (tissue-non-specific alkaline phosphatase, pH and temperature not specified in the publication); 0.00067 mM for (E)-N'-(4'-chlorobenzylidene)isonicotinohydrazide (intestinal alkaline phosphatase, pH and temperature not specified in the publication); 0.00106 mM for (E)-N'-(1-(3-(4-fluorophenyl)-5-phenyl-4,5-dihydro-1H-pyrazol-1-yl)ethylidene)isonicotinohydrazide (tissue-non-specific alkaline phosphatase, pH and temperature not specified in the publication); 0.00144 mM for N'-[(Z)-(2-hydroxyphenyl)methylidene]pyridine-4-carbohydrazide (intestinal alkaline phosphatase, pH and temperature not specified in the publication); 0.00146 mM for N'-[(Z)-(pyridin-3-yl)methylidene]pyridine-4-carbohydrazide (intestinal alkaline phosphatase, pH and temperature not specified in the publication); 0.00174 mM for N'-[(Z)-(4-methoxyphenyl)methylidene]pyridine-4-carbohydrazide (intestinal alkaline phosphatase, pH and temperature not specified in the publication); 0.00182 mM for N'-[(Z)-(3-nitrophenyl)methylidene]pyridine-4-carbohydrazide (tissue-non-specific alkaline phosphatase, pH and temperature not specified in the publication); 0.00192 mM for (E)-N'-(4-hydroxy-3-methoxybenzylidene)isonicotinohydrazide (intestinal alkaline phosphatase, pH and temperature not specified in the publication); 0.00226 mM for N'-[(Z)-(4-fluorophenyl)methylidene]pyridine-4-carbohydrazide (tissue-non-specific alkaline phosphatase, pH and temperature not specified in the publication); 0.00243 mM for N'-[(Z)-(pyridin-3-yl)methylidene]pyridine-4-carbohydrazide (tissue-non-specific alkaline phosphatase, pH and temperature not specified in the publication); 0.00246 mM for N'-[(Z)-(pyridin-4-yl)methylidene]pyridine-4-carbohydrazide (intestinal alkaline phosphatase, pH and temperature not specified in the publication); 0.00398 mM for (E)-N'-(1-(3-(4-fluorophenyl)-5-phenyl-4,5-dihydro-1H-pyrazol-1-yl)ethylidene)isonicotinohydrazide (intestinal alkaline phosphatase, pH and temperature not specified in the publication); 0.00413 mM for N'-[(Z)-(4-bromophenyl)methylidene]pyridine-4-carbohydrazide (tissue-non-specific alkaline phosphatase, pH and temperature not specified in the publication); 0.00734 mM for N'-[(Z)-(3-nitrophenyl)methylidene]pyridine-4-carbohydrazide (intestinal alkaline phosphatase, pH and temperature not specified in the publication); 0.00972 mM for N'-[(Z)-(4-bromophenyl)methylidene]pyridine-4-carbohydrazide (intestinal alkaline phosphatase, pH and temperature not specified in the publication); 0.0175 mM for N'-[(Z)-(4-fluorophenyl)methylidene]pyridine-4-carbohydrazide (intestinal alkaline phosphatase, pH and temperature not specified in the publication); 0.0192 mM for levamisole (tissue-non-specific alkaline phosphatase, pH and temperature not specified in the publication); 0.08 mM for L-phenylalanine (intestinal alkaline phosphatase, pH and temperature not specified in the publication)
Names used: IAP; intestinal alkaline phosphatase; tissue-non-specific alkaline phosphatase; TNAP

Tan, X.; Machmuller, M.B.; Wang, Z.; Li, X.; He, W.; Cotrufo, M.F.; Shen, W. Temperature enhances the affinity of soil alkaline phosphatase to Cd (2018), Chemosphere, 196, 214-222 .
Organisms: uncultured bacterium
Substrates and products: phenyl phosphate + H2O -> phenol + phosphate
Inhibitors (-): Cd2+ (non-competitive inhibition)
Names used: ALP

Herman, D.S.; Ranjitkar, P.; Yamaguchi, D.; Grenache, D.G.; Greene, D.N. Endogenous alkaline phosphatase interference in cardiac troponin I and other sensitive chemiluminescence immunoassays that use alkaline phosphatase activity for signal amplification (2016), Clin. Biochem., 49, 1118-1121 .
Organisms: Homo sapiens
Application: medicine (alkaline phosphatase is commonly used for signal amplification in immunoassays. Elevated enzyme can interfere with contemporary, enzyme-dependent immunoassays, including DxIcTnI and DxI-hCG)
Names used: ALP

Danikowski, K.M.; Cheng, T. Alkaline phosphatase activity of Staphylococcus aureus grown in biofilm and suspension cultures (2018), Curr. Microbiol., 75, 1226-1230 .
Organisms: Staphylococcus aureus, Staphylococcus aureus ATCC25923
Substrates and products: 4-nitrophenyl phosphate + H2O -> 4-nitrophenol + phosphate [Staphylococcus aureus, Staphylococcus aureus ATCC25923]
Inhibitors (-): sodium orthovanadate [Staphylococcus aureus]
Function: physiological function (the enzyme plays an important role in biofilm formation) [Staphylococcus aureus]
Expression: up-regulated (there is a significant increase of enzyme activity in Staphylococcus aureus biofilm culture compared to a suspension counterpart) [Staphylococcus aureus]
Source tissue: culture condition: biofilm-grown cell [Staphylococcus aureus]; culture condition: suspension culture-grown cell [Staphylococcus aureus]
Names used: ALP [Staphylococcus aureus]

Sunden, F.; Peck, A.; Salzman, J.; Ressl, S.; Herschlag, D. Extensive site-directed mutagenesis reveals interconnected functional units in the alkaline phosphatase active site (2015), eLife, 2015, e06181 .
Organisms: Escherichia coli
Protein: phoA (P00634)
Substrates and products: 4-nitrophenyl phosphate + H2O -> 4-nitrophenol + phosphate; methyl phosphate + H2O -> methanol + phosphate
Metals and ions: Mg2+ (required for activity); Zn2+ (required for activity)
Inhibitors (-): phosphate
KM: 0.00036 mM for 4-nitrophenyl phosphate (wild type enzyme, at pH 8.0 and 25°C); 0.0005 mM for 4-nitrophenyl phosphate (mutant enzyme E332Y, at pH 8.0 and 25°C); 0.0021 mM for 4-nitrophenyl phosphate (mutant enzyme R166S/E322Y/K328A, at pH 8.0 and 25°C); 0.0022 mM for 4-nitrophenyl phosphate (mutant enzyme E322Y/K328A, at pH 8.0 and 25°C); 0.0024 mM for 4-nitrophenyl phosphate (mutant enzyme D153A/K328A, at pH 8.0 and 25°C); 0.0026 mM for 4-nitrophenyl phosphate (mutant enzyme D153A, at pH 8.0 and 25°C); 0.0036 mM for 4-nitrophenyl phosphate (mutant enzyme D101A, at pH 8.0 and 25°C); 0.0048 mM for 4-nitrophenyl phosphate (mutant enzyme D101A/R166S/D153A, at pH 8.0 and 25°C); 0.005 mM for 4-nitrophenyl phosphate (mutant enzyme R166S, at pH 8.0 and 25°C); 0.0053 mM for 4-nitrophenyl phosphate (mutant enzyme R166S/D153A, at pH 8.0 and 25°C); 0.0054 mM for 4-nitrophenyl phosphate (mutant enzyme K328A, at pH 8.0 and 25°C); 0.0062 mM for 4-nitrophenyl phosphate (mutant enzyme D101A/D153A, at pH 8.0 and 25°C); 0.0084 mM for 4-nitrophenyl phosphate (mutant enzyme D101A/R166S, at pH 8.0 and 25°C); 0.011 mM for 4-nitrophenyl phosphate (mutant enzyme D101A/D153A/K328A, at pH 8.0 and 25°C); 0.012 mM for 4-nitrophenyl phosphate (mutant enzyme D101A/R166S/D153A/E322Y, at pH 8.0 and 25°C); 0.027 mM for 4-nitrophenyl phosphate (mutant enzyme R166S/E322Y, at pH 8.0 and 25°C); 0.052 mM for 4-nitrophenyl phosphate (mutant enzyme D153A/E322Y, at pH 8.0 and 25°C); 0.063 mM for 4-nitrophenyl phosphate (mutant enzyme R166S/K328A, at pH 8.0 and 25°C); 0.078 mM for 4-nitrophenyl phosphate (mutant enzyme D101A/E322Y/K328A, at pH 8.0 and 25°C); 0.14 mM for 4-nitrophenyl phosphate (mutant enzyme D101A/D153A/E322Y/K328A, at pH 8.0 and 25°C); 0.14 mM for 4-nitrophenyl phosphate (mutant enzyme R166S/D153A/K328A, at pH 8.0 and 25°C); 0.15 mM for 4-nitrophenyl phosphate (mutant enzyme D101A/E322Y, at pH 8.0 and 25°C); 0.16 mM for 4-nitrophenyl phosphate (mutant enzyme D101A/R166S/D153A/E322Y/K328A, at pH 8.0 and 25°C); 0.22 mM for 4-nitrophenyl phosphate (mutant enzyme R166S/D153A/E322Y/K328A, at pH 8.0 and 25°C); 0.35 mM for 4-nitrophenyl phosphate (mutant enzyme D153A/E322Y/K328A, at pH 8.0 and 25°C); 0.44 mM for 4-nitrophenyl phosphate (mutant enzyme R166S/D153A/E322Y, at pH 8.0 and 25°C)
kcat: 0.000029 s-1 for 4-nitrophenyl phosphate (mutant enzyme D101A/R166S/D153A/E322Y/K328A, at pH 8.0 and 25°C); 0.000057 s-1 for 4-nitrophenyl phosphate (mutant enzyme R166S/E322Y/K328A, at pH 8.0 and 25°C); 0.00024 s-1 for 4-nitrophenyl phosphate (mutant enzyme D101A/D153A/E322Y/K328A, at pH 8.0 and 25°C); 0.00032 s-1 for 4-nitrophenyl phosphate (mutant enzyme D101A/R166S/D153A/E322Y, at pH 8.0 and 25°C); 0.00073 s-1 for 4-nitrophenyl phosphate (mutant enzyme D153A/E322Y/K328A, at pH 8.0 and 25°C); 0.00089 s-1 for 4-nitrophenyl phosphate (mutant enzyme D101A/E322Y/K328A, at pH 8.0 and 25°C); 0.00096 s-1 for 4-nitrophenyl phosphate (mutant enzyme R166S/D153A/E322Y/K328A, at pH 8.0 and 25°C); 0.0014 s-1 for 4-nitrophenyl phosphate (mutant enzyme D153A/E322Y, at pH 8.0 and 25°C); 0.0026 s-1 for 4-nitrophenyl phosphate (mutant enzyme R166S/D153A/K328A, at pH 8.0 and 25°C); 0.0034 s-1 for 4-nitrophenyl phosphate (mutant enzyme E322Y/K328A, at pH 8.0 and 25°C); 0.0083 s-1 for 4-nitrophenyl phosphate (mutant enzyme R166S/D153A/E322Y, at pH 8.0 and 25°C); 0.016 s-1 for 4-nitrophenyl phosphate (mutant enzyme R166S/K328A, at pH 8.0 and 25°C); 0.061 s-1 for 4-nitrophenyl phosphate (mutant enzyme D101A/R166S/D153A/K328A, at pH 8.0 and 25°C); 0.07 s-1 for 4-nitrophenyl phosphate (mutant enzyme R166S/D153A, at pH 8.0 and 25°C); 0.083 s-1 for 4-nitrophenyl phosphate (mutant enzyme D101A/R166S/D153A, at pH 8.0 and 25°C); 0.5 s-1 for 4-nitrophenyl phosphate (mutant enzyme R166S, at pH 8.0 and 25°C); 1.1 s-1 for 4-nitrophenyl phosphate (mutant enzyme D153A/K328A, at pH 8.0 and 25°C); 1.6 s-1 for 4-nitrophenyl phosphate (mutant enzyme D101A/D153A/K328A, at pH 8.0 and 25°C); 2.2 s-1 for 4-nitrophenyl phosphate (mutant enzyme D101A/D153A, at pH 8.0 and 25°C); 3-6 s-1 for 4-nitrophenyl phosphate (mutant enzyme D101A, at pH 8.0 and 25°C); 3.4 s-1 for 4-nitrophenyl phosphate (mutant enzyme K328A, at pH 8.0 and 25°C); 4.2 s-1 for 4-nitrophenyl phosphate (mutant enzyme D101A/R166S, at pH 8.0 and 25°C); 4.6 s-1 for 4-nitrophenyl phosphate (mutant enzyme D101A/E322Y, at pH 8.0 and 25°C); 7.6 s-1 for 4-nitrophenyl phosphate (mutant enzyme D153A, at pH 8.0 and 25°C); 12 s-1 for 4-nitrophenyl phosphate (wild type enzyme, at pH 8.0 and 25°C)
kcat/KM: 0.00002 mM-1 s-1 for 4-nitrophenyl phosphate (mutant enzyme D101A/R166S/E322Y/K328A, at pH 8.0 and 25°C); 0.00017 mM-1 s-1 for 4-nitrophenyl phosphate (mutant enzyme D101A/R166S/D153A/E322Y/K328A, at pH 8.0 and 25°C); 0.00039 mM-1 s-1 for 4-nitrophenyl phosphate (mutant enzyme R166S/E322Y/K328A, at pH 8.0 and 25°C); 0.00094 mM-1 s-1 for 4-nitrophenyl phosphate (mutant enzyme D101A/R166S/D153A/E322Y, at pH 8.0 and 25°C); 0.0011 mM-1 s-1 for 4-nitrophenyl phosphate (mutant enzyme D101A/E322Y/K328A, at pH 8.0 and 25°C); 0.0016 mM-1 s-1 for methyl phosphate (mutant enzyme E322Y, at pH 8.0 and 25°C); 0.0016 mM-1 s-1 for 4-nitrophenyl phosphate (mutant enzyme R166S/E322Y, at pH 8.0 and 25°C); 0.002 mM-1 s-1 for 4-nitrophenyl phosphate (mutant enzyme D101A/D153A/E322Y/K328A, at pH 8.0 and 25°C); 0.0031 mM-1 s-1 for 4-nitrophenyl phosphate (mutant enzyme D101A/E322Y, at pH 8.0 and 25°C); 0.0044 mM-1 s-1 for 4-nitrophenyl phosphate (mutant enzyme R166S/D153A/E322Y/K328A, at pH 8.0 and 25°C); 0.011 mM-1 s-1 for methyl phosphate (mutant enzyme R166S, at pH 8.0 and 25°C); 0.013 mM-1 s-1 for 4-nitrophenyl phosphate (mutant enzyme D101A/D153A/E322Y, at pH 8.0 and 25°C); 0.019 mM-1 s-1 for 4-nitrophenyl phosphate (mutant enzyme R166S/D153A/E322Y, at pH 8.0 and 25°C); 0.061 mM-1 s-1 for methyl phosphate (mutant enzyme D101A/D153A, at pH 8.0 and 25°C); 0.24 mM-1 s-1 for 4-nitrophenyl phosphate (mutant enzyme R166S/K328A, at pH 8.0 and 25°C); 0.28 mM-1 s-1 for 4-nitrophenyl phosphate (mutant enzyme D101A/R166S/K328A, at pH 8.0 and 25°C); 0.32 mM-1 s-1 for 4-nitrophenyl phosphate (mutant enzyme D153A/E322Y/K328A, at pH 8.0 and 25°C); 0.42 mM-1 s-1 for 4-nitrophenyl phosphate (mutant enzyme D101A/R166S/E322Y, at pH 8.0 and 25°C); 1.1 mM-1 s-1 for methyl phosphate (mutant enzyme D153A, at pH 8.0 and 25°C); 1.5 mM-1 s-1 for 4-nitrophenyl phosphate (mutant enzyme E322Y/K328A, at pH 8.0 and 25°C); 2.3 mM-1 s-1 for 4-nitrophenyl phosphate (mutant enzyme D153A/E322Y, at pH 8.0 and 25°C); 2.7 mM-1 s-1 for methyl phosphate (mutant enzyme D101A, at pH 8.0 and 25°C); 3.6 mM-1 s-1 for 4-nitrophenyl phosphate (mutant enzyme R166S/D153A/K328A, at pH 8.0 and 25°C); 5.5 mM-1 s-1 for 4-nitrophenyl phosphate (mutant enzyme D101A/R166S/D153A/K328A, at pH 8.0 and 25°C); 7.2 mM-1 s-1 for 4-nitrophenyl phosphate (mutant enzyme E332Y, at pH 8.0 and 25°C); 13 mM-1 s-1 for 4-nitrophenyl phosphate (mutant enzyme R166S/D153A, at pH 8.0 and 25°C); 20 mM-1 s-1 for 4-nitrophenyl phosphate (mutant enzyme D101A/R166S/D153A, at pH 8.0 and 25°C); 28 mM-1 s-1 for 4-nitrophenyl phosphate (mutant enzyme D101A/K328A, at pH 8.0 and 25°C); 58 mM-1 s-1 for 4-nitrophenyl phosphate (mutant enzyme D101A/R166S, at pH 8.0 and 25°C); 100 mM-1 s-1 for 4-nitrophenyl phosphate (mutant enzyme R166S, at pH 8.0 and 25°C); 120 mM-1 s-1 for 4-nitrophenyl phosphate (mutant enzyme D101A/D153A/K328A, at pH 8.0 and 25°C); 330 mM-1 s-1 for 4-nitrophenyl phosphate (mutant enzyme D101A/D153A, at pH 8.0 and 25°C); 440 mM-1 s-1 for 4-nitrophenyl phosphate (mutant enzyme D153A/K328A, at pH 8.0 and 25°C); 750 mM-1 s-1 for 4-nitrophenyl phosphate (mutant enzyme K328A, at pH 8.0 and 25°C); 1200 mM-1 s-1 for methyl phosphate (wild type enzyme, at pH 8.0 and 25°C); 2800 mM-1 s-1 for 4-nitrophenyl phosphate (mutant enzyme D153A, at pH 8.0 and 25°C); 9900 mM-1 s-1 for 4-nitrophenyl phosphate (mutant enzyme D101A, at pH 8.0 and 25°C); 33000 mM-1 s-1 for 4-nitrophenyl phosphate (wild type enzyme, at pH 8.0 and 25°C)
Variants: D101A (the mutant shows 64fold decreased catalytic efficiency compared to the wild type enzyme); D101A/D153A (the mutant shows 190fold decreased catalytic efficiency compared to the wild type enzyme); D101A/D153A/E322Y (the mutant shows 48000000fold decreased catalytic efficiency compared to the wild type enzyme); D101A/D153A/E322Y/K328A (the mutant shows 320000000fold decreased catalytic efficiency compared to the wild type enzyme); D101A/D153A/K328A (the mutant shows 5300fold decreased catalytic efficiency compared to the wild type enzyme); D101A/E322Y (the mutant shows 20000000fold decreased catalytic efficiency compared to the wild type enzyme); D101A/E322Y/K328A (the mutant shows 570000000fold decreased catalytic efficiency compared to the wild type enzyme); D101A/K328A (the mutant shows 23000fold decreased catalytic efficiency compared to the wild type enzyme); D101A/R166S (the mutant shows 11000fold decreased catalytic efficiency compared to the wild type enzyme); D101A/R166S/D153A (the mutant shows 32000fold decreased catalytic efficiency compared to the wild type enzyme); D101A/R166S/D153A/E322Y (the mutant shows 670000000fold decreased catalytic efficiency compared to the wild type enzyme); D101A/R166S/D153A/E322Y/K328A (the mutant shows 3700000000fold decreased catalytic efficiency compared to the wild type enzyme); D101A/R166S/D153A/K328A (the mutant shows 120000fold decreased catalytic efficiency compared to the wild type enzyme); D101A/R166S/E322Y (the mutant shows 15000000000fold decreased catalytic efficiency compared to the wild type enzyme); D101A/R166S/E322Y/K328A (the mutant shows more than 30000000000fold decreased catalytic efficiency compared to the wild type enzyme); D101A/R166S/K328A (the mutant shows 2300000fold decreased catalytic efficiency compared to the wild type enzyme); D153A (the mutant shows 230fold decreased catalytic efficiency compared to the wild type enzyme); D153A/E322Y (the mutant shows 270000fold decreased catalytic efficiency compared to the wild type enzyme); D153A/E322Y/K328A (the mutant shows 2000000fold decreased catalytic efficiency compared to the wild type enzyme); D153A/K328A (the mutant shows 1400fold decreased catalytic efficiency compared to the wild type enzyme); E322Y/K328A (the mutant shows 420000fold decreased catalytic efficiency compared to the wild type enzyme); E332Y (the mutant shows 88000fold decreased catalytic efficiency compared to the wild type enzyme); K328A (the mutant shows 840fold decreased catalytic efficiency compared to the wild type enzyme); R166S (the mutant shows 6300fold decreased catalytic efficiency compared to the wild type enzyme); R166S/D153A (the mutant shows 49000fold decreased catalytic efficiency compared to the wild type enzyme); R166S/D153A/E322Y (the mutant shows 33000000fold decreased catalytic efficiency compared to the wild type enzyme); R166S/D153A/E322Y/K328A (the mutant shows 140000000fold decreased catalytic efficiency compared to the wild type enzyme); R166S/D153A/K328A (the mutant shows 180000fold decreased catalytic efficiency compared to the wild type enzyme); R166S/E322Y (the mutant shows 39000000fold decreased catalytic efficiency compared to the wild type enzyme); R166S/E322Y/K328A (the mutant shows 1600000000fold decreased catalytic efficiency compared to the wild type enzyme); R166S/K328A (the mutant shows 2600000fold decreased catalytic efficiency compared to the wild type enzyme); S102G/D101A/D153A/R166S/E322Y/K328A (inactive)
Subunits: homodimer
Crystal structure: mutant enzyme D101A/D153A, hanging drop vapor diffusion method, using 22% (w/v) PEG3350, 0.1 mM Bis-Tris, pH 5.0, 0.2 mM ammonium sulfate
Cloning: expressed in Escherichia coli SM547(DE3) cells
Purification: amylose resin column chromatography